enviPath rule vic-unsubstituted Aromatic > vic-Dihydroxyaromatic: [H][c:1]1[c:7][c:10][c:9][#6,#7;a:8][c:2]1[H]>>[#8]-[c:1]1[c:7][c:10][c:9][#6,#7;a:8][c:2]1-[#8]

[H][c:1]1[c:7][c:10][c:9][#6,#7;a:8][c:2]1[H]
[$([#1,#8]~C(C([#8-])=O)c1ccccc1C([#8-])=O),$([#6,#7,#8,F,#16,Cl,Br,I]-c1[c;H1][c;H1][c;H1][c;H1][c;H1]1),$([#6]-c1[c;H1][c;H1][c;H1]c(-[#6;H3])[c;H1]1),$([#6]-c1[c;H1][c;H1]c([C;H1]=O)[c;H1][c;H1]1),$([#6]-c1[c;H1][c;H1]c([C;H2][O;H1])[c;H1][c;H1]1),$([#8-]C(=O)c1[c;H1][c;H1][c;H1]c(-[C,F,Cl,Br,I])[c;H1]1),$([#8-]C(=O)c1[c;H1][c;H1]c(-[#7,#8,#16])[c;H1][c;H1]1),$([#8-]C(=O)c1[c;H1][c;H1]c([c;H1][c;H1]1)C([#8-])=O),$([#8;H1]~[#6]1[#6]=,:[#6][#6]=,:[#6][#6]1~[#8;H1]),$([#8]~[#6]-c1[c;H1][c;H1][c;H1][c;H1]c1-[#6;H3]),$([#8]~C(@-[#6])@-[#6]),$([O-][N+](=O)c1ccccc1),$([O-]C(=O)c1ccc2ccccc2c1),$(C-,=C-,=C(-,=[*,#1])c1ccccc1),$(C1=Cc2cccc3cccc1c23),$(Nc1ccc(Cl)cc1Cl),$(O=c1ccncc1),$(O[C;H2][C;H2]c1ccccc1)]
[#8]-[c:1]1[c:7][c:10][c:9][#6,#7;a:8][c:2]1-[#8]
[$([#6]!@-c1cc([O;H1])c([O;H1])c2[c;H1][c;H1][c;H1][c;H1]c12),$([#6]!@-c1cc2[c;H1][c;H1][c;H1][c;H1]c2c([O;H1])c1[O;H1]),$(Cc1cc2ccc(O)c(O)c2[nH]c1=O),$(OC(=O)C1=[C;H1][C;H1]=[C;H1]C2=C1[C;H1]=[C;H1]C(O)=C2O),$(Oc1c(!@-*):cc2[c;H1][c;H1][c;H1][c;H1]c2c1O),$(Oc1cc(!@-*):c2[c;H1][c;H1][c;H1][c;H1]c2c1O),$(Oc1cc2CCCCc2cc1O),$(Oc1ccc(cc1O)-!@-c1ccccc1),$(Oc1ccc2ccsc2c1O),$(Oc1ccc2scnc2c1O),$(OC1=C(O)[C;R1]=c(:[c,n,o,s])c(:[c,n,o,s])=[C;R1]1)]